Regulated entity: DAXX
Type: protein
Organism: Homo sapiens
Identifier: Q9UER7
Protein name: Death domain-associated protein 6

Curated causal relations that act on it:
FAS (Tumor necrosis factor receptor superfamily member 6) up-regulates DAXX (indirect).
  Evidence (PMID 9743501; Homo sapiens): Fas activation induced daxx to interact with ask1

CSNK2A1 (Casein kinase II subunit alpha) up-regulates DAXX by phosphorylation at Ser737 (PEEIIVLsDSD), Ser739 (EIIVLSDsD).
  Evidence (PMID 21474068; Homo sapiens): Daxx-sim is phosphorylated by ck2 kinase at residues s737 and s739. Phosphorylation promotes daxx-sim binding affinity toward sumo-1 over sumo-2/3, causing daxx preference for sumo-1 conjugation and interaction with sumo-1-modified factors.

MAP3K5 (Mitogen-activated protein kinase kinase kinase 5) up-regulates DAXX by phosphorylation at Ser176 (TNAENTAsQSPRTRG), Ser184 (QSPRTRGsRRQIQRL).
  Evidence (PMID 19789335; Homo sapiens): Our data demonstrated that ask1 controls the cytoplasmic localization of daxx (fig.1). our results indicate that daxx not only activates ask1 but also is a downstream target of ask1 and that accumulated daxx further activates ask1. Thus, the daxx-ask1 positive feedback loop amplifying jnk/p38 signaling plays an important role in the cell-killing effects of stressors, such as tnfalpha.

MAP3K5 (Mitogen-activated protein kinase kinase kinase 5) stabilizes DAXX by phosphorylation at Ser176 (TNAENTAsQSPRTRG), Ser184 (QSPRTRGsRRQIQRL).
  Evidence (PMID 19789335; Homo sapiens, HeLa cell): we show that TNFalpha treatment induces the accumulation of Daxx protein through ASK1 activation by preventing its proteasome-dependent degradation. ASK1 directly phosphorylates Daxx at Ser(176) and Ser(184) and Daxx is required for the sustained activation of JNK. Our results indicate that Daxx not only activates ASK1 but also is a downstream target of ASK1 and that accumulated Daxx further activates ASK1.

ATM (Serine-protein kinase ATM) down-regulates DAXX by phosphorylation at Ser564 (LEEESPVsQLFELEI).
  Evidence (PMID 23405218; Homo sapiens): The main phosphorylation site of daxx is identified to be ser564, which is a direct target of atm. Phosphorylation of endogenous daxx at ser564 occurs rapidly during the dna damage response and precedes p53 activation. Blockage of this phosphorylation event prevents the separation of daxx from mdm2, stabilizes mdm2, and inhibits dna damage-induced p53 activation.

HIPK1 (Homeodomain-interacting protein kinase 1) down-regulates the activity of DAXX by phosphorylation at Ser668 (KKICTLPsPPSPLAS).
  Evidence (PMID 12529400; Homo sapiens): HIPK1 phosphorylates Daxx on Ser 669, and phosphorylation of this site is important in modulating the ability of Daxx to function as a transcriptional repressor.   Therefore, phosphorylation at Ser 669 by HIPK1 diminishes the ability of Daxx to repress transcription.

SPOP (Speckle-type POZ protein) down-regulates the quantity of DAXX by ubiquitination.
  Evidence (PMID 16524876; Homo sapiens, HEK-293T cell): These results suggest that SPOP/Cul3-ubiquitin ligase plays an essential role in the control of Daxx level and, thus, in the regulation of Daxx-mediated cellular processes, including transcriptional regulation and apoptosis.